SmtB regulon
Cyanothece sp. PCC 8801, RegPrecise 3

Biological process: Zinc resistance
Effector: Zinc ion, (Zn2+)
Regulator family: ArsR
Regulator locus tag: PCC8801_0860
Regulog: SmtB - Cyanobacteria
Regulator type: Transcription factor
Regulation mode: repressor
Size: 1 genes in 1 operons
Method: comparative genomics reconstruction; positions are relative to the first gene's start codon

Regulated operons:
- smtA. Site: AATATCTGAATACCTGTTCAGATGTT at -71 (score 6.9). Genes: smtA (PCC8801_0861): Metallothionein.
